Reaction: 1-9,12-octadecadienoyl-2-5,8,11,14-eicosatetraenoyl-sn-glycerol-3-phosphate (MNXM1093568) + choline (MNXM90) = Phosphatidylcholine(18:2(9Z,12Z)/20:4(5Z,8Z,11Z,14Z)) (MNXM1093788) + H2O (WATER)
Not balanced or not checked.
Compounds:
- 1-9,12-octadecadienoyl-2-5,8,11,14-eicosatetraenoyl-sn-glycerol-3-phosphate (MNXM1093568; biggM:pa182n6204n6)
- choline (MNXM90; chebi:15354), C5H14NO, charge 1, SMILES C[N+](C)(C)CCO
- Phosphatidylcholine(18:2(9Z,12Z)/20:4(5Z,8Z,11Z,14Z)) (MNXM1093788; biggM:pc182n6204n6)
- H2O (WATER; mnx:WATER), H2O, charge 0, SMILES [H]O[H]

The same reaction in each source database:
- BiGG: Choline C5H14NO + H+ + 1-9,12-octadecadienoyl-2-5,8,11,14-eicosatetraenoyl-sn-glycerol-3-phosphate = H2O H2O + Phosphatidylcholine(18:2(9Z,12Z)/20:4(5Z,8Z,11Z,14Z))

Names: Phospholipase D (18:2(9Z,12Z)/20:4(5Z,8Z,11Z,14Z)) (phosphatidylcholine)

Source identifiers: BiGG PLDPC_LNA_ARA_c
MetaNetX MNXR162126
